Category: intracellular (part 1 of 5)
Organism: Homo sapiens
Source: GO_Intercell, locational category of intercellular communication

Members (15421):
1. , 113, 2, A1BG, A1CF, A2M, A3GALT2, A4GALT, A4GNT, AAAS, AACS, AADAC, AADAT, AAGAB, AAK1, AAMDC, AAMP, AANAT, AAR2, AARS1, AARS2, AARSD1, AASDHPPT, AASS, AATF, AATK, ABAT, ABCA1, ABCA12, ABCA13, ABCA2, ABCA3, ABCA4, ABCA5, ABCA6, ABCA7, ABCA8, ABCB1, ABCB10, ABCB11, ABCB4, ABCB6, ABCB7, ABCB8, ABCB9, ABCC10, ABCC11, ABCC12, ABCC3, ABCC4
2. ABCC5, ABCC6, ABCC8, ABCC9, ABCD1, ABCD2, ABCD3, ABCD4, ABCE1, ABCF1, ABCG1, ABCG2, ABCG4, ABHD10, ABHD11, ABHD12, ABHD12B, ABHD13, ABHD14A, ABHD14B, ABHD16B, ABHD17A, ABHD17B, ABHD17C, ABHD18, ABHD2, ABHD4, ABHD5, ABHD6, ABHD8, ABI1, ABI2, ABI3, ABITRAM, ABL1, ABL2, ABLIM1, ABLIM2, ABLIM3, ABO, ABR, ABRA, ABRAXAS1, ABRAXAS2, ABT1, ABTB1, ACAA1, ACAA2, ACACA, ACACB
3. ACAD10, ACAD11, ACAD8, ACAD9, ACADL, ACADM, ACADS, ACADSB, ACADVL, ACAN, ACAP1, ACAP2, ACAP3, ACAT1, ACAT2, ACBD3, ACBD4, ACBD5, ACBD6, ACD, ACE, ACE2, ACER1, ACER2, ACER3, ACHE, ACIN1, ACKR1, ACKR2, ACKR3, ACKR4, ACLY, ACMSD, ACO1, ACO2, ACOD1, ACOT1, ACOT11, ACOT12, ACOT13, ACOT2, ACOT4, ACOT6, ACOT7, ACOT7L, ACOT8, ACOT9, ACOX1, ACOX2, ACOX3
4. ACOXL, ACP1, ACP2, ACP3, ACP4, ACP5, ACP6, ACR, ACRBP, ACRV1, ACSBG1, ACSBG2, ACSF2, ACSF3, ACSL1, ACSL3, ACSL4, ACSL5, ACSL6, ACSM1, ACSM2A, ACSM2B, ACSM3, ACSM4, ACSM5, ACSM6, ACSS1, ACSS2, ACSS3, ACTA1, ACTA2, ACTB, ACTBL2, ACTC1, ACTG1, ACTG2, ACTL10, ACTL6A, ACTL6B, ACTL7A, ACTL7B, ACTL8, ACTL9, ACTMAP, ACTN1, ACTN2, ACTN3, ACTN4, ACTR10, ACTR1A
5. ACTR1B, ACTR2, ACTR3, ACTR3B, ACTR5, ACTR6, ACTR8, ACTRT1, ACTRT2, ACTRT3, ACVR1, ACVR2A, ACVR2B, ACVRL1, ACY1, ACY3, ACYP2, ADA, ADA2, ADAD1, ADAD2, ADAM10, ADAM12, ADAM15, ADAM17, ADAM19, ADAM28, ADAM30, ADAM8, ADAM9, ADAMTS1, ADAMTS13, ADAMTS4, ADAMTS5, ADAMTS7, ADAMTS9, ADAMTSL1, ADAMTSL4, ADAP1, ADAP2, ADAR, ADARB1, ADARB2, ADAT2, ADAT3, ADCK1, ADCK2, ADCK5, ADCY1, ADCY10
6. ADCY2, ADCY3, ADCY4, ADCY5, ADCY6, ADCY7, ADCY8, ADCY9, ADCYAP1, ADCYAP1R1, ADD1, ADD2, ADD3, ADGRB1, ADGRB2, ADGRD1, ADGRE3, ADGRE5, ADGRF1, ADGRF5, ADGRG1, ADGRG2, ADGRG3, ADGRG6, ADGRL4, ADGRV1, ADH1A, ADH1B, ADH1C, ADH4, ADH5, ADH6, ADH7, ADHFE1, ADI1, ADIG, ADIPOQ, ADIPOR1, ADIRF, ADISSP, ADK, ADM, ADNP, ADNP2, ADO, ADORA1, ADORA2A, ADORA2B, ADPGK, ADPRHL1
7. ADPRM, ADPRS, ADRA1A, ADRA1B, ADRA1D, ADRA2A, ADRA2B, ADRA2C, ADRB1, ADRB2, ADRB3, ADRM1, ADSL, ADSS1, ADSS2, ADTRP, AEBP1, AEBP2, AEN, AFAP1, AFAP1L1, AFAP1L2, AFDN, AFF1, AFF2, AFF3, AFF4, AFG1L, AFG2A, AFG2B, AFG3L2, AFMID, AFP, AFTPH, AGA, AGAP1, AGAP2, AGAP3, AGBL1, AGBL2, AGBL3, AGBL4, AGBL5, AGER, AGFG1, AGFG2, AGGF1, AGK, AGL, AGMAT
8. AGMO, AGO1, AGO2, AGO3, AGO4, AGPAT1, AGPAT2, AGPAT3, AGPAT4, AGPAT5, AGPS, AGR2, AGR3, AGRN, AGRP, AGT, AGTPBP1, AGTR1, AGTR2, AGTRAP, AGXT, AGXT2, AHCTF1, AHCY, AHCYL1, AHCYL2, AHDC1, AHI1, AHNAK, AHNAK2, AHR, AHRR, AHSA1, AHSA2P, AHSG, AHSP, AICDA, AIDA, AIF1, AIF1L, AIFM1, AIFM2, AIFM3, AIM2, AIMP1, AIMP2, AIP, AIPL1, AIRE, AIRIM
9. AJUBA, AK1, AK2, AK3, AK4, AK5, AK6, AK7, AK8, AK9, AKAIN1, AKAP1, AKAP10, AKAP11, AKAP12, AKAP13, AKAP14, AKAP17A, AKAP3, AKAP4, AKAP5, AKAP6, AKAP7, AKAP8, AKAP8L, AKAP9, AKIP1, AKIRIN1, AKIRIN2, AKNA, AKR1A1, AKR1B1, AKR1B10, AKR1B15, AKR1C1, AKR1C2, AKR1C3, AKR1C4, AKR1C8, AKR1D1, AKR1E2, AKR7A2, AKR7A3, AKR7L, AKT1, AKT1S1, AKT2, AKT3, AKTIP, ALAD
10. ALAS1, ALAS2, ALB, ALDH18A1, ALDH1A1, ALDH1A2, ALDH1A3, ALDH1B1, ALDH1L1, ALDH1L2, ALDH2, ALDH3A1, ALDH3A2, ALDH3B1, ALDH3B2, ALDH4A1, ALDH5A1, ALDH6A1, ALDH7A1, ALDH8A1, ALDH9A1, ALDOA, ALDOB, ALDOC, ALG1, ALG10, ALG10B, ALG11, ALG12, ALG13, ALG14, ALG1L2, ALG2, ALG3, ALG5, ALG6, ALG8, ALG9, ALKAL1, ALKAL2, ALKBH1, ALKBH2, ALKBH3, ALKBH4, ALKBH5, ALKBH6, ALKBH7, ALKBH8, ALMS1, ALOX12
11. ALOX12B, ALOX15, ALOX15B, ALOX5, ALOX5AP, ALOXE3, ALPK1, ALPK3, ALPL, ALS2, ALS2CL, ALX1, ALX3, ALX4, ALYREF, AMACR, AMBN, AMBP, AMBRA1, AMD1, AMDHD1, AMDHD2, AMELX, AMER1, AMFR, AMH, AMIGO2, AMMECR1, AMMECR1L, AMN, AMOT, AMOTL1, AMOTL2, AMPD1, AMPD2, AMPD3, AMPH, AMT, AMTN, ANAPC1, ANAPC10, ANAPC11, ANAPC13, ANAPC15, ANAPC16, ANAPC2, ANAPC4, ANAPC5, ANAPC7, ANG
12. ANGEL1, ANGEL2, ANGPT1, ANGPTL3, ANGPTL6, ANHX, ANK1, ANK2, ANK3, ANKFN1, ANKFY1, ANKHD1, ANKIB1, ANKK1, ANKLE1, ANKLE2, ANKRA2, ANKRD1, ANKRD10, ANKRD11, ANKRD12, ANKRD13A, ANKRD13B, ANKRD13C, ANKRD13D, ANKRD16, ANKRD17, ANKRD2, ANKRD23, ANKRD26, ANKRD27, ANKRD28, ANKRD31, ANKRD33, ANKRD34A, ANKRD34B, ANKRD34C, ANKRD37, ANKRD42, ANKRD45, ANKRD49, ANKRD50, ANKRD53, ANKRD54, ANKRD6, ANKRD61, ANKRD7, ANKRD9, ANKS1A, ANKS1B
13. ANKS3, ANKS4B, ANKS6, ANKZF1, ANLN, ANO1, ANO2, ANO5, ANO6, ANO7, ANO8, ANO9, ANP32A, ANP32B, ANP32CP, ANP32E, ANPEP, ANTKMT, ANTXR1, ANTXR2, ANXA1, ANXA10, ANXA11, ANXA13, ANXA2, ANXA2P2, ANXA3, ANXA4, ANXA5, ANXA6, ANXA7, ANXA8, ANXA8L1, ANXA9, AOAH, AOC1, AOC2, AOC3, AOPEP, AOX1, AP1AR, AP1B1, AP1G1, AP1G2, AP1M1, AP1M2, AP1S1, AP1S2, AP1S3, AP2A1
14. AP2A2, AP2B1, AP2M1, AP2S1, AP3B1, AP3B2, AP3D1, AP3M1, AP3M2, AP3S1, AP3S2, AP4B1, AP4E1, AP4M1, AP4S1, AP5B1, AP5M1, AP5S1, AP5Z1, APAF1, APBA1, APBA2, APBA3, APBB1, APBB1IP, APBB2, APBB3, APC, APC2, APCS, APEH, APELA, APEX1, APEX2, APH1A, APH1B, API5, APIP, APLF, APLN, APLNR, APLP1, APLP2, APOA1, APOA2, APOA4, APOA5, APOB, APOBEC1, APOBEC2
15. APOBEC3A, APOBEC3B, APOBEC3C, APOBEC3D, APOBEC3F, APOBEC3G, APOBEC3H, APOBR, APOC1, APOC2, APOC3, APOD, APOE, APOH, APOL1, APOL2, APOL3, APOL5, APOL6, APOLD1, APOO, APOOL, APP, APPBP2, APPL1, APPL2, APRT, APTX, AQP1, AQP10, AQP11, AQP12A, AQP12B, AQP2, AQP3, AQP4, AQP5, AQP6, AQP7, AQP8, AQP9, AQR, AR, ARAF, ARAP1, ARAP2, ARAP3, ARB2A, ARB2BP, ARC
16. ARCN1, AREG, AREL1, ARF1, ARF3, ARF4, ARF5, ARF6, ARFGAP1, ARFGAP2, ARFGAP3, ARFGEF1, ARFGEF2, ARFGEF3, ARFIP1, ARFIP2, ARFRP1, ARG1, ARG2, ARGFX, ARGLU1, ARHGAP1, ARHGAP10, ARHGAP11A, ARHGAP11B, ARHGAP12, ARHGAP15, ARHGAP17, ARHGAP18, ARHGAP19, ARHGAP20, ARHGAP21, ARHGAP22, ARHGAP23, ARHGAP24, ARHGAP25, ARHGAP26, ARHGAP27, ARHGAP28, ARHGAP29, ARHGAP30, ARHGAP31, ARHGAP32, ARHGAP33, ARHGAP35, ARHGAP36, ARHGAP39, ARHGAP4, ARHGAP40, ARHGAP42
17. ARHGAP44, ARHGAP45, ARHGAP5, ARHGAP6, ARHGAP8, ARHGAP9, ARHGDIA, ARHGDIB, ARHGDIG, ARHGEF1, ARHGEF10, ARHGEF10L, ARHGEF11, ARHGEF12, ARHGEF15, ARHGEF16, ARHGEF17, ARHGEF18, ARHGEF19, ARHGEF2, ARHGEF25, ARHGEF26, ARHGEF28, ARHGEF3, ARHGEF37, ARHGEF38, ARHGEF4, ARHGEF40, ARHGEF5, ARHGEF6, ARHGEF7, ARHGEF9, ARID1A, ARID1B, ARID2, ARID3A, ARID3B, ARID3C, ARID4A, ARID4B, ARID5A, ARID5B, ARIH1, ARIH2, ARK2C, ARK2N, ARL1, ARL10, ARL11, ARL13B
18. ARL14, ARL14EP, ARL16, ARL17A, ARL2, ARL2BP, ARL3, ARL4A, ARL4C, ARL4D, ARL5A, ARL5B, ARL5C, ARL6, ARL6IP1, ARL6IP4, ARL6IP5, ARL6IP6, ARL8A, ARL8B, ARLN, ARMC1, ARMC10, ARMC12, ARMC5, ARMC6, ARMC7, ARMC8, ARMC9, ARMCX1, ARMCX2, ARMCX3, ARMCX6, ARMH1, ARMH3, ARMH4, ARMS2, ARNT, ARNT2, ARPC1A, ARPC1B, ARPC2, ARPC3, ARPC4, ARPC5, ARPC5L, ARPP19, ARPP21, ARR3, ARRB1
19. ARRB2, ARRDC1, ARRDC2, ARRDC3, ARRDC4, ARRDC5, ARSA, ARSB, ARSD, ARSF, ARSG, ARSH, ARSI, ARSJ, ARSK, ARSL, ART1, ARV1, ARVCF, ARX, AS3MT, ASAH1, ASAH2, ASAH2B, ASAP1, ASAP2, ASAP3, ASB1, ASB10, ASB11, ASB12, ASB13, ASB14, ASB15, ASB16, ASB17, ASB18, ASB2, ASB3, ASB4, ASB5, ASB6, ASB7, ASB8, ASB9, ASCC1, ASCC2, ASCC3, ASCL1, ASCL2
20. ASCL3, ASCL4, ASCL5, ASDURF, ASF1A, ASF1B, ASGR2, ASH1L, ASH2L, ASIC1, ASIC3, ASL, ASMT, ASMTL, ASNS, ASPA, ASPG, ASPH, ASPM, ASPSCR1, ASRGL1, ASS1, ASTL, ASTN1, ASTN2, ASXL1, ASXL2, ASXL3, ASZ1, ATAD1, ATAD2, ATAD2B, ATAD3A, ATAD3B, ATAD3C, ATAD5, ATAT1, ATCAY, ATE1, ATF1, ATF2, ATF3, ATF4, ATF5, ATF6, ATF6B, ATF7, ATF7IP, ATF7IP2, ATG10
21. ATG101, ATG12, ATG13, ATG14, ATG16L1, ATG16L2, ATG2A, ATG2B, ATG3, ATG4A, ATG4B, ATG4C, ATG4D, ATG5, ATG7, ATG9A, ATG9B, ATIC, ATL1, ATL2, ATL3, ATM, ATMIN, ATN1, ATOH1, ATOH7, ATOH8, ATOSA, ATOSB, ATOX1, ATP10A, ATP10B, ATP10D, ATP11A, ATP11B, ATP11C, ATP12A, ATP13A1, ATP13A2, ATP13A3, ATP13A4, ATP13A5, ATP1A1, ATP1A2, ATP1A3, ATP1B1, ATP1B2, ATP1B3, ATP1B4, ATP23
22. ATP2A1, ATP2A2, ATP2A3, ATP2B1, ATP2B2, ATP2B4, ATP2C1, ATP2C2, ATP5F1A, ATP5F1B, ATP5F1C, ATP5F1D, ATP5F1E, ATP5F1EP2, ATP5IF1, ATP5MC1, ATP5MC2, ATP5MC3, ATP5ME, ATP5MF, ATP5MG, ATP5MGL, ATP5MJ, ATP5MK, ATP5PB, ATP5PD, ATP5PF, ATP5PO, ATP6AP1, ATP6AP1L, ATP6AP2, ATP6V0A1, ATP6V0A2, ATP6V0A4, ATP6V0B, ATP6V0C, ATP6V0D1, ATP6V0D2, ATP6V0E1, ATP6V0E2, ATP6V1A, ATP6V1B1, ATP6V1B2, ATP6V1C1, ATP6V1C2, ATP6V1D, ATP6V1E1, ATP6V1E2, ATP6V1F, ATP6V1G1
23. ATP6V1G2, ATP6V1G3, ATP6V1H, ATP7A, ATP7B, ATP8A1, ATP8A2, ATP8B1, ATP8B2, ATP8B3, ATP8B4, ATP9A, ATP9B, ATPAF1, ATPAF2, ATPSCKMT, ATR, ATRAID, ATRIP, ATRN, ATRX, ATXN1, ATXN10, ATXN1L, ATXN2, ATXN2L, ATXN3, ATXN3L, ATXN7, ATXN7L3, ATXN7L3B, ATXN8, ATXN8OS, AUH, AUNIP, AUP1, AURKA, AURKAIP1, AURKB, AURKC, AUTS2, AVEN, AVIL, AVL9, AVP, AVPI1, AVPR1A, AVPR1B, AVPR2, AWAT1
24. AWAT2, AXDND1, AXIN1, AXIN2, AXL, AZGP1, AZI2, AZIN1, AZIN2, AZU1, B2M, B3GALNT1, B3GALNT2, B3GALT1, B3GALT2, B3GALT4, B3GALT5, B3GALT6, B3GALT9, B3GAT1, B3GAT2, B3GAT3, B3GLCT, B3GNT2, B3GNT3, B3GNT4, B3GNT5, B3GNT6, B3GNT7, B3GNT8, B3GNT9, B3GNTL1, B4GALNT1, B4GALNT2, B4GALNT3, B4GALNT4, B4GALT1, B4GALT2, B4GALT3, B4GALT4, B4GALT5, B4GALT6, B4GALT7, B4GAT1, B9D1, B9D2, BAALC, BAAT, BABAM1, BABAM2
25. BACC1, BACE1, BACE2, BACH1, BACH2, BAD, BAG1, BAG2, BAG3, BAG4, BAG5, BAG6, BAHD1, BAIAP2, BAIAP2L1, BAIAP2L2, BAIAP3, BAK1, BAMBI, BANF1, BANF2, BANK1, BANP, BAP1, BARD1, BARGIN, BARHL1, BARHL2, BARX1, BARX2, BASP1, BATF, BATF2, BATF3, BAX, BAZ1A, BAZ1B, BAZ2A, BAZ2B, BBC3, BBIP1, BBLN, BBOF1, BBOX1, BBS1, BBS2, BBS4, BBS5, BBS7, BBS9
26. BBX, BCAN, BCAP29, BCAP31, BCAR1, BCAR3, BCAS1, BCAS2, BCAS3, BCAS4, BCAT1, BCAT2, BCCIP, BCDIN3D, BCHE, BCKDHA, BCKDHB, BCKDK, BCL10, BCL11A, BCL11B, BCL2, BCL2A1, BCL2L1, BCL2L10, BCL2L11, BCL2L12, BCL2L13, BCL2L14, BCL2L15, BCL2L2, BCL3, BCL6, BCL6B, BCL7A, BCL7B, BCL7C, BCL9, BCL9L, BCLAF1, BCLAF3, BCO1, BCO2, BCOR, BCORL1, BCR, BCS1L, BDH1, BDH2, BDKRB1
27. BDKRB2, BDNF, BDP1, BECN1, BECN2, BEGAIN, BEND2, BEND3, BEND5, BEND6, BEST1, BET1, BET1L, BEX1, BEX2, BEX3, BEX4, BEX5, BFAR, BFSP1, BFSP2, BGLAP, BGN, BHLHA15, BHLHA9, BHLHE22, BHLHE23, BHLHE40, BHLHE41, BHMT, BHMT2, BICC1, BICD1, BICD2, BICDL1, BICDL2, BICRA, BICRAL, BID, BIK, BIN1, BIN2, BIN3, BIRC2, BIRC3, BIRC5, BIRC6, BIRC7, BIRC8, BIVM
28. BLCAP, BLID, BLK, BLM, BLMH, BLNK, BLOC1S1, BLOC1S2, BLOC1S3, BLOC1S4, BLOC1S5, BLOC1S6, BLTP1, BLTP2, BLTP3A, BLTP3B, BLVRA, BLVRB, BLZF1, BMAL1, BMAL2, BMERB1, BMF, BMI1, BMP1, BMP10, BMP15, BMP2, BMP2K, BMP4, BMP5, BMP6, BMP7, BMPER, BMPR1A, BMPR2, BMS1, BMX, BNC1, BNC2, BNIP1, BNIP2, BNIP3, BNIP3L, BNIPL, BOD1, BOD1L1, BOD1L2, BOK, BOLA1
29. BOLA2, BOLA3, BOLL, BOP1, BORA, BORCS5, BORCS6, BORCS7, BORCS8, BPGM, BPHL, BPI, BPIFA2, BPIFB2, BPIFB3, BPIFB4, BPNT1, BPNT2, BPTF, BPY2, BRAF, BRAP, BRAT1, BRCA1, BRCA2, BRCC3, BRD1, BRD10, BRD2, BRD3, BRD4, BRD7, BRD8, BRD9, BRDT, BRF1, BRF2, BRI3, BRI3BP, BRINP1, BRINP2, BRINP3, BRIP1, BRIX1, BRK1, BRME1, BRMS1, BRMS1L, BROX, BRPF1
30. BRPF3, BRSK1, BRSK2, BRWD1, BRWD3, BSCL2, BSDC1, BSG, BSN, BSPRY, BST1, BST2, BSX, BTAF1, BTBD1, BTBD10, BTBD17, BTBD18, BTBD2, BTBD3, BTBD6, BTBD7, BTBD8, BTBD9, BTC, BTD, BTF3, BTG1, BTG2, BTG3, BTG4, BTK, BTN2A2, BTN3A3, BTRC, BUB1, BUB1B, BUB3, BUD13, BUD23, BUD31, BYSL, BZW1, BZW2, C10orf67, C10orf90, C11orf21, C11orf24, C11orf54, C11orf96
31. C11orf97, C12orf50, C12orf57, C14orf119, C15orf39, C15orf40, C15orf61, C15orf62, C16orf46, C16orf78, C16orf89, C17orf75, C18orf32, C19orf12, C19orf47, C19orf84, C1D, C1GALT1, C1GALT1C1, C1QBP, C1QL1, C1QL4, C1QTNF1, C1QTNF12, C1QTNF3, C1QTNF4, C1QTNF5, C1orf174, C1orf198, C1orf210, C1orf43, C1orf52, C1orf53, C1orf54, C1orf87, C20orf203, C22orf39, C2CD2, C2CD2L, C2CD3, C2CD4A, C2CD4B, C2CD4C, C2CD5, C2orf42, C2orf49, C2orf69, C3, C3AR1, C3orf20
32. C3orf22, C3orf33, C3orf38, C4A, C4orf46, C5AR1, C6orf120, C6orf89, C8orf17, C8orf82, C9orf50, C9orf72, C9orf78, CA1, CA13, CA2, CA3, CA4, CA5A, CA5B, CA5BP1, CA6, CA7, CA8, CA9, CAB39, CAB39L, CABCOCO1, CABIN1, CABLES1, CABLES2, CABP1, CABP2, CABP4, CABP5, CABP7, CABS1, CABYR, CACFD1, CACNA1A, CACNA1C, CACNA1D, CACNA1G, CACNA1S, CACNA2D1, CACNB3, CACNB4, CACNG2, CACNG3, CACNG4
33. CACNG7, CACNG8, CACTIN, CACYBP, CAD, CADM4, CADPS, CADPS2, CALB1, CALB2, CALCA, CALCOCO1, CALCOCO2, CALCR, CALCRL, CALD1, CALHM1, CALM1, CALM2, CALM3, CALML3, CALML4, CALML5, CALML6, CALN1, CALR, CALR3, CALU, CALY, CAMK1, CAMK1D, CAMK1G, CAMK2A, CAMK2B, CAMK2D, CAMK2G, CAMK2N2, CAMK4, CAMKK1, CAMKK2, CAMKMT, CAMKV, CAMLG, CAMP, CAMSAP1, CAMSAP2, CAMSAP3, CAMTA1, CAMTA2, CAND1
34. CAND2, CANT1, CANX, CAP1, CAP2, CAPG, CAPN1, CAPN10, CAPN11, CAPN12, CAPN13, CAPN14, CAPN15, CAPN2, CAPN3, CAPN5, CAPN6, CAPN7, CAPN8, CAPN9, CAPNS1, CAPNS2, CAPRIN1, CAPRIN2, CAPS, CAPSL, CAPZA1, CAPZA2, CAPZA3, CAPZB, CARD10, CARD11, CARD14, CARD16, CARD17P, CARD19, CARD8, CARD9, CARF, CARHSP1, CARM1, CARMIL1, CARMIL2, CARMIL3, CARNMT1, CARNS1, CARS1, CARS2, CARTPT, CASC3
35. CASD1, CASK, CASKIN1, CASKIN2, CASP1, CASP10, CASP12, CASP14, CASP2, CASP3, CASP4, CASP5, CASP6, CASP7, CASP8, CASP8AP2, CASP9, CASQ1, CASQ2, CASR, CASS4, CAST, CASTOR1, CASTOR2, CASTOR3P, CASZ1, CAT, CATIP, CATSPER3, CATSPER4, CATSPERZ, CAV1, CAV2, CAV3, CAVIN1, CAVIN2, CAVIN3, CAVIN4, CBARP, CBFA2T2, CBFA2T3, CBFB, CBL, CBLB, CBLC, CBLIF, CBLL1, CBLL2, CBLN3, CBR1
36. CBR3, CBR4, CBS, CBX1, CBX2, CBX3, CBX4, CBX5, CBX6, CBX7, CBX8, CBY1, CBY2, CC2D1A, CC2D1B, CC2D2A, CCAR1, CCAR2, CCDC102A, CCDC102B, CCDC106, CCDC110, CCDC112, CCDC116, CCDC117, CCDC12, CCDC120, CCDC124, CCDC125, CCDC127, CCDC13, CCDC134, CCDC136, CCDC137, CCDC14, CCDC141, CCDC146, CCDC15, CCDC154, CCDC158, CCDC17, CCDC170, CCDC172, CCDC174, CCDC178, CCDC18, CCDC181, CCDC184, CCDC186, CCDC187
37. CCDC198, CCDC22, CCDC28B, CCDC3, CCDC33, CCDC38, CCDC39, CCDC40, CCDC42, CCDC43, CCDC47, CCDC50, CCDC51, CCDC57, CCDC59, CCDC6, CCDC61, CCDC62, CCDC63, CCDC65, CCDC66, CCDC68, CCDC69, CCDC77, CCDC78, CCDC8, CCDC81, CCDC82, CCDC85B, CCDC85C, CCDC86, CCDC88A, CCDC88B, CCDC88C, CCDC89, CCDC9, CCDC90B, CCDC91, CCDC92, CCDC93, CCDC97, CCER1, CCHCR1, CCIN, CCKAR, CCL11, CCL19, CCL20, CCL21, CCL3
38. CCL4, CCL5, CCL7, CCM2, CCN1, CCN2, CCN3, CCN4, CCN5, CCN6, CCNA1, CCNA2, CCNB1, CCNB1IP1, CCNB2, CCNB3, CCNC, CCND1, CCND2, CCND3, CCNDBP1, CCNE1, CCNE2, CCNF, CCNG1, CCNG2, CCNH, CCNI, CCNI2, CCNJ, CCNJL, CCNK, CCNL1, CCNL2, CCNO, CCNP, CCNQ, CCNT1, CCNT2, CCNY, CCP110, CCR1, CCR10, CCR2, CCR3, CCR4, CCR5, CCR6, CCR7, CCR8
39. CCR9, CCRL2, CCS, CCSAP, CCSER2, CCT2, CCT3, CCT4, CCT5, CCT6A, CCT6B, CCT7, CCT8, CCT8L1P, CCT8L2, CCZ1, CCZ1B, CD109, CD14, CD151, CD160, CD163, CD163L1, CD164, CD164L2, CD177, CD180, CD19, CD1A, CD1B, CD1C, CD1D, CD1E, CD2, CD200, CD200R1, CD207, CD209, CD22, CD24, CD247, CD248, CD27, CD274, CD28, CD2AP, CD2BP2, CD300A, CD300LG, CD302
40. CD320, CD33, CD34, CD36, CD38, CD3D, CD3E, CD3G, CD4, CD40, CD40LG, CD44, CD46, CD47, CD53, CD55, CD58, CD59, CD5L, CD63, CD68, CD74, CD79A, CD80, CD81, CD82, CD86, CD8B, CD9, CD93, CD96, CD99, CDA, CDADC1, CDAN1, CDC123, CDC14A, CDC14B, CDC14C, CDC16, CDC20, CDC20B, CDC23, CDC25A, CDC25B, CDC25C, CDC26, CDC27, CDC34, CDC37
41. CDC37L1, CDC40, CDC42, CDC42BPA, CDC42BPB, CDC42BPG, CDC42EP1, CDC42EP2, CDC42EP3, CDC42EP4, CDC42EP5, CDC42SE1, CDC42SE2, CDC45, CDC5L, CDC6, CDC7, CDC73, CDCA2, CDCA3, CDCA4, CDCA5, CDCA7, CDCA7L, CDCA8, CDH1, CDH11, CDH13, CDH15, CDH17, CDH2, CDH23, CDH26, CDH3, CDH5, CDH6, CDIN1, CDIP1, CDIPT, CDK1, CDK10, CDK11A, CDK11B, CDK12, CDK13, CDK14, CDK15, CDK16, CDK17, CDK18
42. CDK19, CDK2, CDK20, CDK2AP1, CDK2AP2, CDK3, CDK4, CDK5, CDK5R1, CDK5R2, CDK5RAP1, CDK5RAP2, CDK5RAP3, CDK6, CDK7, CDK8, CDK9, CDKAL1, CDKL1, CDKL2, CDKL3, CDKL4, CDKL5, CDKN1A, CDKN1B, CDKN1C, CDKN2A, CDKN2AIP, CDKN2B, CDKN2C, CDKN2D, CDKN3, CDNF, CDO1, CDON, CDR2, CDR2L, CDS1, CDS2, CDT1, CDV3, CDX1, CDX2, CDX4, CDY1, CDY2A, CDYL, CDYL2, CEACAM1, CEACAM3
43. CEACAM6, CEACAM7, CEACAM8, CEBPA, CEBPB, CEBPD, CEBPE, CEBPG, CEBPZ, CEBPZOS, CECR2, CEFIP, CEL, CELA2A, CELF1, CELF2, CELF3, CELF4, CELF5, CELF6, CELSR1, CELSR2, CEMIP, CEMIP2, CEMP1, CENATAC, CEND1, CENPA, CENPB, CENPBD1P, CENPC, CENPE, CENPF, CENPH, CENPI, CENPK, CENPL, CENPM, CENPN, CENPO, CENPP, CENPQ, CENPS, CENPT, CENPU, CENPV, CENPW, CENPX, CEP104, CEP112
44. CEP120, CEP126, CEP128, CEP131, CEP135, CEP152, CEP162, CEP164, CEP170, CEP170B, CEP19, CEP192, CEP20, CEP250, CEP290, CEP295, CEP295NL, CEP350, CEP41, CEP43, CEP44, CEP55, CEP57, CEP57L1, CEP63, CEP68, CEP70, CEP72, CEP76, CEP78, CEP83, CEP85, CEP85L, CEP89, CEP95, CEP97, CEPT1, CERCAM, CERK, CERKL, CERS1, CERS2, CERS3, CERS4, CERS5, CERS6, CERT1, CES1, CES1P1, CES2
45. CES3, CETN1, CETN2, CETN3, CFAP100, CFAP107, CFAP119, CFAP126, CFAP141, CFAP144, CFAP144P1, CFAP157, CFAP161, CFAP184, CFAP20, CFAP206, CFAP210, CFAP221, CFAP251, CFAP263, CFAP276, CFAP298, CFAP299, CFAP300, CFAP36, CFAP410, CFAP418, CFAP43, CFAP44, CFAP45, CFAP46, CFAP47, CFAP52, CFAP53, CFAP54, CFAP57, CFAP58, CFAP61, CFAP65, CFAP68, CFAP69, CFAP70, CFAP73, CFAP74, CFAP77, CFAP90, CFAP91, CFAP95, CFAP96, CFD
46. CFDP1, CFL1, CFL2, CFLAR, CFP, CFTR, CGA, CGAS, CGB1, CGB2, CGB7, CGB8, CGGBP1, CGN, CGNL1, CGRRF1, CH25H, CHAC1, CHAC2, CHAF1A, CHAF1B, CHAMP1, CHAT, CHCHD1, CHCHD10, CHCHD2, CHCHD2P9, CHCHD3, CHCHD4, CHCHD5, CHCHD6, CHCHD7, CHCT1, CHD1, CHD1L, CHD2, CHD3, CHD4, CHD5, CHD6, CHD7, CHD8, CHD9, CHDH, CHEK1, CHEK2, CHERP, CHFR, CHGA, CHGB
47. CHI3L1, CHIA, CHIC1, CHIC2, CHID1, CHIT1, CHKA, CHKB, CHM, CHML, CHMP1A, CHMP1B, CHMP2A, CHMP2B, CHMP3, CHMP4A, CHMP4B, CHMP4BP1, CHMP4C, CHMP5, CHMP6, CHMP7, CHN1, CHN2, CHODL, CHP1, CHP2, CHPF, CHPF2, CHPT1, CHRAC1, CHRDL1, CHRDL2, CHRM1, CHRM2, CHRM3, CHRNA10, CHRNA2, CHRNA3, CHRNA7, CHRNA9, CHRNB4, CHST1, CHST10, CHST11, CHST12, CHST13, CHST14, CHST15, CHST2
48. CHST3, CHST4, CHST5, CHST6, CHST7, CHST8, CHST9, CHSY1, CHSY3, CHTF18, CHTF8, CHTOP, CHUK, CIAO1, CIAO2A, CIAO2B, CIAO3, CIAPIN1, CIART, CIB1, CIB2, CIBAR1, CIBAR2, CIC, CIDEA, CIDEB, CIDEC, CIITA, CILK1, CILP, CIMAP1A, CIMAP1B, CIMAP1C, CIMAP1D, CIMAP3, CIMIP2A, CIMIP2B, CIMIP2C, CIMIP3, CIMIP4, CINP, CIP2A, CIPC, CIR1, CIRBP, CIROP, CISD1, CISD2, CISD3, CISH
49. CIT, CITED1, CITED2, CITED4, CIZ1, CKAP2, CKAP2L, CKAP4, CKAP5, CKB, CKM, CKMT1A, CKMT2, CKS1B, CLASP1, CLASP2, CLASRP, CLBA1, CLC, CLCA1, CLCA2, CLCC1, CLCN3, CLCN4, CLCN5, CLCN6, CLCN7, CLDN10, CLDN11, CLDN14, CLDN19, CLDN2, CLDN20, CLDN5, CLDN8, CLEC10A, CLEC11A, CLEC12A, CLEC16A, CLEC18A, CLEC18B, CLEC18C, CLEC2B, CLEC2D, CLEC3B, CLEC4C, CLEC4D, CLEC4E, CLEC4M, CLEC5A
50. CLEC6A, CLEC7A, CLGN, CLIC1, CLIC2, CLIC3, CLIC4, CLIC5, CLIC6, CLINT1, CLIP1, CLIP2, CLIP3, CLIP4, CLK1, CLK2, CLK3, CLK4, CLLU1, CLMN, CLMP, CLN3, CLN5, CLN6, CLN8, CLNK, CLNS1A, CLOCK, CLP1, CLPB, CLPP, CLPTM1L, CLPX, CLRN1, CLRN2, CLSPN, CLSTN1, CLSTN2, CLSTN3, CLTA, CLTB, CLTC, CLTCL1, CLTRN, CLU, CLUAP1, CLUH, CLUL1, CLVS1, CLVS2
51. CLXN, CLYBL, CMA1, CMAHP, CMAS, CMBL, CMC1, CMC2, CMC4, CMIP, CMKLR1, CMKLR2, CMPK1, CMPK2, CMTM3, CMTM6, CMTM8, CMTR1, CMTR2, CMYA5, CNBD2, CNBP, CNDP1, CNDP2, CNEP1R1, CNFN, CNGA2, CNGA4, CNGB1, CNIH1, CNIH2, CNIH3, CNIH4, CNK3/IPCEF1, CNKSR1, CNKSR2, CNKSR3, CNN1, CNN2, CNN3, CNOT1, CNOT10, CNOT11, CNOT2, CNOT3, CNOT4, CNOT6, CNOT6L, CNOT7, CNOT8
52. CNOT9, CNP, CNPPD1, CNPY2, CNPY3, CNR1, CNR2, CNRIP1, CNST, CNTD1, CNTF, CNTLN, CNTNAP2, CNTRL, CNTROB, COA1, COA3, COA4, COA5, COA6, COA7, COA8, COASY, COBL, COBLL1, COG1, COG2, COG3, COG4, COG5, COG6, COG7, COG8, COIL, COL10A1, COL11A1, COL11A2, COL12A1, COL13A1, COL14A1, COL15A1, COL16A1, COL17A1, COL18A1, COL19A1, COL1A1, COL1A2, COL20A1, COL21A1, COL22A1
53. COL23A1, COL24A1, COL25A1, COL26A1, COL27A1, COL28A1, COL2A1, COL3A1, COL4A1, COL4A2, COL4A3, COL4A4, COL4A5, COL4A6, COL5A1, COL5A2, COL5A3, COL6A1, COL6A2, COL6A3, COL7A1, COL8A1, COL8A2, COL9A1, COL9A2, COL9A3, COLEC10, COLEC12, COLGALT1, COLGALT2, COMMD1, COMMD10, COMMD2, COMMD3, COMMD4, COMMD5, COMMD6, COMMD7, COMMD8, COMMD9, COMT, COMTD1, COP1, COPA, COPB1, COPB2, COPE, COPG1, COPG2, COPRS
54. COPS2, COPS3, COPS4, COPS5, COPS6, COPS7A, COPS7B, COPS8, COPS9, COPZ1, COPZ2, COQ10A, COQ10B, COQ2, COQ3, COQ4, COQ5, COQ6, COQ7, COQ8A, COQ8B, COQ9, CORIN, CORO1A, CORO1B, CORO1C, CORO2A, CORO2B, CORO7, COTL1, COX10, COX11, COX14, COX15, COX16, COX17, COX18, COX19, COX20, COX4I1, COX4I2, COX5A, COX5B, COX6A1, COX6A2, COX6B1, COX6B2, COX6C, COX7A1, COX7A2
55. COX7A2L, COX7A2P2, COX7B, COX7B2, COX7C, COX8A, COX8C, CP, CPA2, CPA3, CPAP, CPB1, CPE, CPEB1, CPEB2, CPEB3, CPEB4, CPED1, CPHXL, CPHXL2, CPLANE2, CPLX1, CPLX2, CPLX3, CPLX4, CPNE1, CPNE2, CPNE3, CPNE6, CPNE7, CPOX, CPPED1, CPQ, CPS1, CPSF1, CPSF2, CPSF3, CPSF4, CPSF4L, CPSF6, CPSF7, CPT1A, CPT1B, CPT1C, CPT2, CPTP, CR1, CR1L, CRABP1, CRABP2
56. CRACD, CRACR2A, CRADD, CRAMP1, CRAT, CRB2, CRBN, CRCP, CREB1, CREB3, CREB3L1, CREB3L2, CREB3L3, CREB3L4, CREB5, CREBBP, CREBL2, CREBRF, CREBZF, CREG1, CREG2, CRELD2, CREM, CRH, CRHBP, CRHR1, CRIP1, CRIP2, CRIP3, CRIPT, CRIPTO, CRISP1, CRISP3, CRISPLD2, CRK, CRKL, CRLF1, CRLF3, CRLS1, CRMP1, CRNKL1, CRNN, CROCC, CROCC2, CROT, CRPPA, CRTAP, CRTC1, CRTC2, CRTC3
57. CRX, CRY1, CRY2, CRYAA, CRYAB, CRYBA1, CRYGB, CRYGC, CRYGD, CRYL1, CRYM, CRYZ, CRYZL1, CS, CSAD, CSAG1, CSDC2, CSDE1, CSE1L, CSF1, CSF1R, CSF2RA, CSF3, CSF3R, CSGALNACT1, CSGALNACT2, CSH1, CSH2, CSHL1, CSK, CSKMT, CSNK1A1, CSNK1A1L, CSNK1D, CSNK1E, CSNK1G1, CSNK1G2, CSNK1G3, CSNK2A1, CSNK2A2, CSNK2A2IP, CSNK2A3, CSNK2B, CSPG4, CSPG5, CSPP1, CSRNP1, CSRNP2, CSRNP3, CSRP1
58. CSRP2, CSRP3, CST1, CST11, CST2, CST3, CST4, CST5, CST7, CST8, CSTA, CSTB, CSTF1, CSTF2, CSTF2T, CSTF3, CSTPP1, CT45A1, CT45A10, CT45A3, CT45A5, CT55, CT83, CTAG1B, CTAG2, CTAGE1, CTAGE15, CTAGE4, CTAGE6, CTAGE8, CTAGE9, CTBP1, CTBP1-DT, CTBP2, CTBS, CTC1, CTCF, CTCFL, CTDNEP1, CTDP1, CTDSP1, CTDSP2, CTDSPL, CTDSPL2, CTH, CTHRC1, CTIF, CTLA4, CTNNA1, CTNNA2
59. CTNNA3, CTNNAL1, CTNNB1, CTNNBIP1, CTNNBL1, CTNND1, CTNND2, CTNS, CTPS1, CTPS2, CTR9, CTSA, CTSB, CTSC, CTSD, CTSE, CTSF, CTSG, CTSH, CTSK, CTSL, CTSO, CTSS, CTSV, CTSW, CTSZ, CTTN, CTTNBP2, CTTNBP2NL, CTU1, CTU2, CUBN, CUEDC2, CUL1, CUL2, CUL3, CUL4A, CUL4B, CUL5, CUL7, CUL9, CUSTOS, CUTA, CUTC, CUX1, CUX2, CUZD1, CWC15, CWC22, CWC25
60. CWC27, CWF19L1, CWF19L2, CWH43, CX3CL1, CX3CR1, CXADR, CXCL1, CXCL12, CXCL13, CXCL14, CXCL17, CXCL8, CXCR1, CXCR2, CXCR3, CXCR4, CXCR5, CXCR6, CXXC1, CXXC4, CXXC5, CXorf38, CYB561, CYB561A3, CYB561D2, CYB5A, CYB5B, CYB5D1, CYB5R1, CYB5R2, CYB5R3, CYB5R4, CYB5RL, CYBA, CYBB, CYBC1, CYBRD1, CYC1, CYCS, CYFIP1, CYFIP2, CYGB, CYLC1, CYLC2, CYLD, CYP11A1, CYP11B1, CYP11B2, CYP17A1
61. CYP19A1, CYP1A1, CYP1A2, CYP1B1, CYP21A2, CYP24A1, CYP26A1, CYP26B1, CYP26C1, CYP27A1, CYP27B1, CYP27C1, CYP2A13, CYP2A6, CYP2A7, CYP2B6, CYP2C18, CYP2C19, CYP2C8, CYP2C9, CYP2D6, CYP2D7, CYP2E1, CYP2F1, CYP2J2, CYP2R1, CYP2S1, CYP2U1, CYP2W1, CYP39A1, CYP3A4, CYP3A43, CYP3A5, CYP3A7, CYP46A1, CYP4A11, CYP4A22, CYP4B1, CYP4F11, CYP4F12, CYP4F2, CYP4F22, CYP4F3, CYP4F8, CYP4V2, CYP4X1, CYP4Z1, CYP51A1, CYP7A1, CYP7B1
62. CYP8B1, CYREN, CYRIB, CYS1, CYSTM1, CYTH1, CYTH2, CYTH3, CYTH4, CYTIP, D2HGDH, DAAM1, DAB1, DAB2, DAB2IP, DACH1, DACH2, DACT1, DACT2, DACT3, DAD1, DAG1, DAGLA, DAGLB, DAO, DAOA, DAP3, DAPK1, DAPK2, DAPK3, DAPL1, DAPP1, DARS1, DARS2, DAW1, DAXX, DAZ1, DAZ2, DAZ3, DAZ4, DAZAP1, DAZAP2, DAZL, DBF4, DBF4B, DBH, DBI, DBN1, DBNDD1, DBNDD2